Defective CYP11B1 causes AH4

Organism: Homo sapiens
Source: Reactome R-HSA-5579017

Parent pathway: Metabolic disorders of biological oxidation enzymes

Cytochrome P450 11B1, mitochondrial (CYP11B1) possesses steroid 11-beta-hydroxylase activity which can convert 11-deoxycortisol to cortisol. 11-beta-hydroxylase deficiency is one of the main causes of congenital adrenal hyperplasia (CAH) (5-8%), second only to 21-hydroxylase deficiency which accounts for more than 90% of CAH (Zhao et al. 2008). Defects in CYP11B1 can cause Adrenal hyperplasia 4 (AH4; MIM:202010), a form of congenital adrenal hyperplasia which is a common recessive disease due to failure to convert 11-deoxycortisol to cortisol. This impaired corticosteroid biosynthesis results in androgen excess, virilization and hypertension (White et al. 1991).
References, PMID: 18661760, 2022736

Steps:

Step 1. Defective CYP11B1 does not oxidise 11DCORT
Cytochrome P450 11B1, mitochondrial (CYP11B1) usually hydroxylates 11-deoxycortisol (11DCORT) to form cortisol (CORT). Defects in CYP11B1 can cause Adrenal hyperplasia 4 (AH4; MIM:202010), a form of congenital adrenal hyperplasia (White et al. 1991, Zhao et al. 2008). Common mutations causing AH4 are mostly located in exons 6, 7, and 8 and include R448H, R448C, A331V, E371G, T318M and R374Q (White et al. 1991, Geley et al. 1996, Curnow et al. 1993).
Failed reaction: it does not take place, and no products form. Normal inputs: 11DCORT + NADPH + O2 + H+
Takes place in: mitochondrial matrix
Defective catalyst: CYP11B1 mutants [mitochondrial inner membrane], lacking its normal steroid 11-beta-monooxygenase activity (EC 1.14.15.4)
Where:
  11DCORT = 11-deoxycortisol
  CYP11B1 mutants = any of CYP11B1 A331V, CYP11B1 E371G, CYP11B1 R374Q, CYP11B1 R448H, CYP11B1 T318M, CYP11B1 R448C
References, PMID: 8768848, 18661760, 1594605, 8506298, 2022736

Genes (1): CYP11B1